An enzyme

## Reaction
* precorrin-8X = hydrogenobyrinate

## Reactions in KEGG
* Precorrin 8X <=> Hydrogenobyrinate (R05177)

## Substrates
* precorrin-8X

## Products
* hydrogenobyrinate

## Pathways
* Porphyrin metabolism (map00860)
* Metabolic pathways (map01100)

Name of this enzyme: precorrin-8X methylmutase
EC 5.4.99.61
Class: Isomerases > Intramolecular transferases > Transferring other groups
Systematic name: precorrin-8X 11,12-methylmutase
Also called: precorrin isomerase; hydrogenobyrinic acid-binding protein; cobH (gene name)

## Comment
* The enzyme, which participates in the aerobic (late cobalt insertion) adenosylcobalamin biosynthesis pathway, catalyses the conversion of precorrin-8X to hydrogenobyrinate by methyl rearrangement. The equivalent enzyme in the anaerobic pathway is EC 5.4.99.60, cobalt-precorrin-8 methylmutase.

## Orthologs
* precorrin-8X/cobalt-precorrin-8 methylmutase (cobH-cbiC, K06042)

## History
* EC 5.4.99.61 created 1999 as EC 5.4.1.2, transferred 2014 to EC 5.4.99.61

## References
* Thibaut D et al. The final step in the biosynthesis of hydrogenobyrinic acid is catalyzed by the cobH gene product with precorrin-8x as the substrate. J Bacteriol 174:1043-9 (1992) PMID:1732194
* Crouzet J et al. Genetic and sequence analysis of an 8.7-kilobase Pseudomonas denitrificans fragment carrying eight genes involved in transformation of precorrin-2 to cobyrinic acid. J Bacteriol 172:5980-90 (1990) PMID:2211521
* Shipman LW et al. Crystal structure of precorrin-8x methyl mutase. Structure 9:587-96 (2001) PMID:11470433
